miR-29
Signalling relations curated in SPIKE. Organism: Homo sapiens.

- Family with members: MIR29B1, MIR29B2, MIR29C, MIR29A
- Downstream: miR-29 inhibits (-) YY1 [Wang 2008, PMID 18977326]
- Downstream: miR-29 inhibits (-) PMP22 [Verrier 2009, PMID 19170179]
- Downstream: miR-29 inhibits (-) PIK3R1 [Park 2009, PMID 19079265]
- Downstream: miR-29 inhibits (-) CDC42 [Park 2009, PMID 19079265]
- Downstream: miR-29 inhibits (-) CDK6 by mrna stability [Zhao 2010, PMID 20086245] [Wan 2011, PMID 21741842]
- Downstream: miR-29 inhibits (-) DNMT3B [Fabbri 2007, PMID 17890317]
- Downstream: miR-29 inhibits (-) DNMT3A [Fabbri 2007, PMID 17890317]